Enzyme class EC 7.2.1.-: Translocases > Catalysing the translocation of inorganic cations > Linked to oxidoreductase reactions

Members:

- EC 7.2.1.1: NADH:ubiquinone reductase (Na(+)-transporting). a ubiquinone + n Na(+)(in) + NADH + H(+) = a ubiquinol + n Na(+)(out) + NAD(+)
- EC 7.2.1.2: ferredoxin--NAD(+) oxidoreductase (Na(+)-transporting). 2 reduced [2Fe-2S]-[ferredoxin] + Na(+)(in) + NAD(+) + H(+) = 2 oxidized [2Fe-2S]-[ferredoxin] + Na(+)(out) + NADH
- EC 7.2.1.3: ascorbate ferrireductase (transmembrane). Fe(3+)(out) + L-ascorbate(in) = monodehydro-L-ascorbate radical(in) + Fe(2+)(out) + H(+)
- EC 7.2.1.4: tetrahydromethanopterin S-methyltransferase. 5-methyl-5,6,7,8-tetrahydromethanopterin + coenzyme M + 2 Na(+)(in) = 5,6,7,8-tetrahydromethanopterin + methyl-coenzyme M + 2 Na(+)(out)
